superpathway of glucose fermentation
Organism: Saccharomyces cerevisiae S288C
Type: Gene Ontology causal activity model

Activities in causal order:
1. hexokinase activity, enabled by GLK1 [GO_REF:0000123]
   ATP(4-) + D-glucopyranose => hydron + D-glucopyranose 6-phosphate + ADP(3-) [GO_REF:0000123]
   occurs in: cytosol [GO_REF:0000123]
   part of: bifid shunt [GO_REF:0000123]

2. hexokinase activity, enabled by HXK1 [GO_REF:0000123]
   D-glucopyranose + ATP(4-) => D-glucopyranose 6-phosphate + hydron + ADP(3-) [GO_REF:0000123]
   occurs in: cytosol [GO_REF:0000123]
   part of: bifid shunt [GO_REF:0000123]

3. hexokinase activity, enabled by HXK2 [GO_REF:0000123]
   D-glucopyranose + ATP(4-) => D-glucopyranose 6-phosphate + hydron + ADP(3-) [GO_REF:0000123]
   occurs in: cytosol [GO_REF:0000123]
   part of: bifid shunt [GO_REF:0000123]

4. glucose-6-phosphate isomerase activity, enabled by PGI1 [GO_REF:0000123]
   D-glucopyranose 6-phosphate => beta-D-fructofuranose 6-phosphate(2-) [GO_REF:0000123]
   occurs in: cytosol [GO_REF:0000123]
   part of: bifid shunt [GO_REF:0000123]

5. fructose 1,6-bisphosphate 1-phosphatase activity, enabled by FBP1 [GO_REF:0000123]
   water + beta-D-fructofuranose 6-phosphate(2-) => beta-D-fructofuranose 1,6-bisphosphate(4-) + hydrogenphosphate [GO_REF:0000123]
   occurs in: cytosol [GO_REF:0000123]
   part of: bifid shunt [GO_REF:0000123]

6. 6-phosphofructokinase activity, enabled by CPX-554 [GO_REF:0000123]
   ATP(4-) + beta-D-fructofuranose 6-phosphate(2-) => hydron + beta-D-fructofuranose 1,6-bisphosphate(4-) + ADP(3-) [GO_REF:0000123]
   occurs in: cytosol [GO_REF:0000123]
   part of: bifid shunt [GO_REF:0000123]

7. fructose-bisphosphate aldolase activity, enabled by FBA1 [GO_REF:0000123]
   beta-D-fructofuranose 1,6-bisphosphate(4-) => glycerone phosphate(2-) + D-glyceraldehyde 3-phosphate(2-) [GO_REF:0000123]
   occurs in: cytosol [GO_REF:0000123]
   part of: bifid shunt [GO_REF:0000123]

8. triose-phosphate isomerase activity, enabled by TPI1 [GO_REF:0000123]
   glycerone phosphate(2-) => D-glyceraldehyde 3-phosphate(2-) [GO_REF:0000123]
   occurs in: cytosol [GO_REF:0000123]
   part of: bifid shunt [GO_REF:0000123]

9. glyceraldehyde-3-phosphate dehydrogenase (NAD+) (phosphorylating) activity, enabled by TDH3 [GO_REF:0000123]
   D-glyceraldehyde 3-phosphate(2-) + NAD(1-) + hydrogenphosphate => 3-phosphonato-D-glyceroyl phosphate(4-) + hydron + NADH(2-) [GO_REF:0000123]
   occurs in: cytosol [GO_REF:0000123]
   part of: bifid shunt [GO_REF:0000123]

10. glyceraldehyde-3-phosphate dehydrogenase (NAD+) (phosphorylating) activity, enabled by TDH2 [GO_REF:0000123]
   D-glyceraldehyde 3-phosphate(2-) + NAD(1-) + hydrogenphosphate => 3-phosphonato-D-glyceroyl phosphate(4-) + hydron + NADH(2-) [GO_REF:0000123]
   occurs in: cytosol [GO_REF:0000123]
   part of: bifid shunt [GO_REF:0000123]

11. glyceraldehyde-3-phosphate dehydrogenase (NAD+) (phosphorylating) activity, enabled by TDH1 [GO_REF:0000123]
   hydrogenphosphate + NAD(1-) + D-glyceraldehyde 3-phosphate(2-) => hydron + 3-phosphonato-D-glyceroyl phosphate(4-) + NADH(2-) [GO_REF:0000123]
   occurs in: cytosol [GO_REF:0000123]
   part of: bifid shunt [GO_REF:0000123]

12. phosphoglycerate kinase activity, enabled by PGK1 [GO_REF:0000123]
   ADP(3-) + 3-phosphonato-D-glyceroyl phosphate(4-) => ATP(4-) + 3-phosphonato-D-glycerate(3-) [GO_REF:0000123]
   occurs in: cytosol [GO_REF:0000123]
   part of: bifid shunt [GO_REF:0000123]

13. phosphoglycerate mutase activity, enabled by GPM1 [GO_REF:0000123]
   3-phosphonato-D-glycerate(3-) => 2-phosphonato-D-glycerate(3-) [GO_REF:0000123]
   occurs in: cytosol [GO_REF:0000123]
   part of: bifid shunt [GO_REF:0000123]

14. phosphopyruvate hydratase activity, enabled by ENO2 [GO_REF:0000123]
   2-phosphonato-D-glycerate(3-) => phosphonatoenolpyruvate + water [GO_REF:0000123]
   occurs in: cytosol [GO_REF:0000123]
   part of: bifid shunt [GO_REF:0000123]

15. phosphopyruvate hydratase activity, enabled by ENO1 [GO_REF:0000123]
   2-phosphonato-D-glycerate(3-) => water + phosphonatoenolpyruvate [GO_REF:0000123]
   occurs in: cytosol [GO_REF:0000123]
   part of: bifid shunt [GO_REF:0000123]

16. pyruvate kinase activity, enabled by PYK2 [GO_REF:0000123]
   phosphonatoenolpyruvate + hydron + ADP(3-) => pyruvate + ATP(4-) [GO_REF:0000123]
   occurs in: cytosol [GO_REF:0000123]
   part of: bifid shunt [GO_REF:0000123]

17. pyruvate kinase activity, enabled by CDC19 [GO_REF:0000123]
   hydron + ADP(3-) + phosphonatoenolpyruvate => pyruvate + ATP(4-) [GO_REF:0000123]
   occurs in: cytosol [GO_REF:0000123]
   part of: bifid shunt [GO_REF:0000123]

18. pyruvate decarboxylase activity, enabled by PDC6 [GO_REF:0000123]
   pyruvate + hydron => acetaldehyde + carbon dioxide [GO_REF:0000123]
   occurs in: cytosol [GO_REF:0000123]
   part of: bifid shunt [GO_REF:0000123]
   is causally upstream of step 32 (ALD4 aldehyde dehydrogenase (NADP+) activity) [GO_REF:0000123]; step 31 (ALD2 aldehyde dehydrogenase [NAD(P)+] activity) [GO_REF:0000123]; step 28 (ALD6 aldehyde dehydrogenase (NADP+) activity) [GO_REF:0000123]; step 27 (ALD5 aldehyde dehydrogenase (NADP+) activity) [GO_REF:0000123]; step 26 (ALD4 aldehyde dehydrogenase [NAD(P)+] activity) [GO_REF:0000123]; step 25 (ALD5 aldehyde dehydrogenase [NAD(P)+] activity) [GO_REF:0000123]

19. pyruvate decarboxylase activity, enabled by PDC5 [GO_REF:0000123]
   pyruvate + hydron => acetaldehyde + carbon dioxide [GO_REF:0000123]
   occurs in: cytosol [GO_REF:0000123]
   part of: bifid shunt [GO_REF:0000123]
   is causally upstream of step 32 (ALD4 aldehyde dehydrogenase (NADP+) activity) [GO_REF:0000123]; step 31 (ALD2 aldehyde dehydrogenase [NAD(P)+] activity) [GO_REF:0000123]; step 28 (ALD6 aldehyde dehydrogenase (NADP+) activity) [GO_REF:0000123]; step 27 (ALD5 aldehyde dehydrogenase (NADP+) activity) [GO_REF:0000123]; step 26 (ALD4 aldehyde dehydrogenase [NAD(P)+] activity) [GO_REF:0000123]; step 25 (ALD5 aldehyde dehydrogenase [NAD(P)+] activity) [GO_REF:0000123]

20. pyruvate decarboxylase activity, enabled by PDC1 [GO_REF:0000123]
   pyruvate + hydron => acetaldehyde + carbon dioxide [GO_REF:0000123]
   occurs in: cytosol [GO_REF:0000123]
   part of: bifid shunt [GO_REF:0000123]
   is causally upstream of step 32 (ALD4 aldehyde dehydrogenase (NADP+) activity) [GO_REF:0000123]; step 31 (ALD2 aldehyde dehydrogenase [NAD(P)+] activity) [GO_REF:0000123]; step 28 (ALD6 aldehyde dehydrogenase (NADP+) activity) [GO_REF:0000123]; step 27 (ALD5 aldehyde dehydrogenase (NADP+) activity) [GO_REF:0000123]; step 26 (ALD4 aldehyde dehydrogenase [NAD(P)+] activity) [GO_REF:0000123]; step 25 (ALD5 aldehyde dehydrogenase [NAD(P)+] activity) [GO_REF:0000123]

21. alcohol dehydrogenase (NAD+) activity, enabled by ADH5 [GO_REF:0000123]
   acetaldehyde + hydron + NADH(2-) => NAD(1-) + ethanol [GO_REF:0000123]
   occurs in: cytosol [GO_REF:0000123]
   part of: bifid shunt [GO_REF:0000123]

22. alcohol dehydrogenase (NAD+) activity, enabled by ADH4 [GO_REF:0000123]
   acetaldehyde + hydron + NADH(2-) => NAD(1-) + ethanol [GO_REF:0000123]
   occurs in: cytosol [GO_REF:0000123]
   part of: bifid shunt [GO_REF:0000123]

23. alcohol dehydrogenase (NAD+) activity, enabled by ADH3 [GO_REF:0000123]
   acetaldehyde + hydron + NADH(2-) => NAD(1-) + ethanol [GO_REF:0000123]
   occurs in: cytosol [GO_REF:0000123]
   part of: bifid shunt [GO_REF:0000123]

24. alcohol dehydrogenase (NAD+) activity, enabled by ADH2 [GO_REF:0000123]
   acetaldehyde + hydron + NADH(2-) => NAD(1-) + ethanol [GO_REF:0000123]
   occurs in: cytosol [GO_REF:0000123]
   part of: bifid shunt [GO_REF:0000123]

25. aldehyde dehydrogenase [NAD(P)+] activity, enabled by ALD5 [GO_REF:0000123]
   NAD(1-) + water + aldehyde => carboxylic acid anion + NADH(2-) + hydron [GO_REF:0000123]
   occurs in: cytosol [GO_REF:0000123]
   part of: bifid shunt [GO_REF:0000123]

26. aldehyde dehydrogenase [NAD(P)+] activity, enabled by ALD4 [GO_REF:0000123]
   NAD(1-) + water + aldehyde => carboxylic acid anion + NADH(2-) + hydron [GO_REF:0000123]
   occurs in: cytosol [GO_REF:0000123]
   part of: bifid shunt [GO_REF:0000123]

27. aldehyde dehydrogenase (NADP+) activity, enabled by ALD5 [GO_REF:0000123]
   water + aldehyde + NADP(3-) => NADPH(4-) + carboxylic acid anion + hydron [GO_REF:0000123]
   occurs in: cytosol [GO_REF:0000123]
   part of: bifid shunt

28. aldehyde dehydrogenase (NADP+) activity, enabled by ALD6 [GO_REF:0000123]
   water + aldehyde + NADP(3-) => NADPH(4-) + carboxylic acid anion + hydron [GO_REF:0000123]
   occurs in: cytosol [GO_REF:0000123]
   part of: bifid shunt [GO_REF:0000123]

29. aldehyde dehydrogenase [NAD(P)+] activity, enabled by ALD5 [GO_REF:0000123]
   acetaldehyde + NAD(P)(+) + water => acetate + NAD(P)H [GO_REF:0000123]
   occurs in: cytosol [GO_REF:0000123]
   part of: bifid shunt [GO_REF:0000123]

30. aldehyde dehydrogenase [NAD(P)+] activity, enabled by ALD4 [GO_REF:0000123]
   NAD(P)(+) + acetaldehyde + water => NAD(P)H + acetate [GO_REF:0000123]
   occurs in: cytosol [GO_REF:0000123]
   part of: bifid shunt [GO_REF:0000123]

31. aldehyde dehydrogenase [NAD(P)+] activity, enabled by ALD2 [GO_REF:0000123]
   water + aldehyde + NAD(1-) => hydron + carboxylic acid anion + NADH(2-) [GO_REF:0000123]
   occurs in: cytosol [GO_REF:0000123]
   part of: bifid shunt [GO_REF:0000123]

32. aldehyde dehydrogenase (NADP+) activity, enabled by ALD4 [GO_REF:0000123]
   water + aldehyde + NADP(3-) => hydron + carboxylic acid anion + NADPH(4-) [GO_REF:0000123]
   occurs in: cytosol [GO_REF:0000123]
   part of: bifid shunt [GO_REF:0000123]

33. alcohol dehydrogenase (NAD+) activity, enabled by ADH1 [GO_REF:0000123]
   acetaldehyde + hydron + NADH(2-) => ethanol + NAD(1-) [GO_REF:0000123]
   occurs in: cytosol [GO_REF:0000123]
   part of: bifid shunt [GO_REF:0000123]

Gene products: ADH1, ADH2, ADH3, ADH4, ADH5, ALD2, ALD4, ALD5, ALD6, CDC19, CPX-554, ENO1, ENO2, FBA1, FBP1, GLK1, GPM1, HXK1, HXK2, PDC1, PDC5, PDC6, PGI1, PGK1, PYK2, TDH1, TDH2, TDH3, TPI1